Lipid IV(A) biosynthesis in Chlamydia trachomatis serovar A (strain ATCC VR-571B / DSM 19440 / HAR-13)

Class: Glycolipid biosynthesis

Sub-pathway: lipid IV(A) from (3R)-3-hydroxytetradecanoyl-[acyl-carrier-protein] and UDP-N-acetyl-alpha-D-glucosamine
Step 1 of 6: Acyl-[acyl-carrier-protein]--UDP-N-acetylglucosamine O-acyltransferase, gene lpxA (CTA_0580), UniProt Q3KLG6, EC 2.3.1.129
  a (3R)-hydroxyacyl-[ACP] + UDP-N-acetyl-alpha-D-glucosamine = a UDP-3-O-[(3R)-3-hydroxyacyl]-N-acetyl-alpha-D-glucosamine + holo-[ACP] [RHEA:67812]
  Location: Cytoplasm
  Function: Involved in the biosynthesis of lipid A, a phosphorylated glycolipid that anchors the lipopolysaccharide to the outer membrane of the cell.
  Evidence for the pathway: by sequence model
Step 2 of 6: UDP-3-O-acyl-N-acetylglucosamine deacetylase, gene lpxC (CTA_0582), UniProt Q3KLG4, EC 3.5.1.108
  a UDP-3-O-[(3R)-3-hydroxyacyl]-N-acetyl-alpha-D-glucosamine + H2O = a UDP-3-O-[(3R)-3-hydroxyacyl]-alpha-D-glucosamine + acetate [RHEA:67816]
  Cofactors: Zn(2+)
  Evidence for the pathway: by sequence model
